RAP1 regulon (part 3 of 3)
Candida albicans SC5314, YEASTRACT+

Systematic name: C2_10080W_A
Product: DNA-binding transcription factor
Targets: 5367 genes: 57 with DNA binding evidence, 5365 with expression evidence, 55 with both
Sign: positive means that the factor raises the gene's expression

ARG2, ARG4, ARO1, ARO2, ARO4, ARP3, ARR3, ASC1, ATG1, ATP17, ATP5, AUR1, AUT7, BAT21, BBC1, BCK1, BEM2, BMS1, BMT3, BMT5, BMT6, BNA4, BUD14, BUD21, BUD22,
BUD23, BZZ1, C1_00020C_A, C1_00030C_A, C1_00100C_A, C1_00160C_A, C1_00190C_A, C1_00200C_A, C1_00210C_A, C1_00270W_A, C1_00460W_A, C1_00520W_A, C1_00530C_A, C1_00630W_A, C1_00760W_A, C1_00920W_A, C1_00980W_A, C1_01040W_A, C1_01090C_A, C1_01460W_A, C1_01510W_A, C1_01590C_A, C1_02270C_A, C1_02390W_A, C1_02410C_A,
C1_02430C_A, C1_02440C_A, C1_02730W_A, C1_02770W_A, C1_03140W_A, C1_03260W_A, C1_03270W_A, C1_03440C_A, C1_03620C_A, C1_03690W_A, C1_03720C_A, C1_04220C_A, C1_04430C_A, C1_04440W_A, C1_04470C_A, C1_04490W_A, C1_04790W_A, C1_04910C_A, C1_05380C_A, C1_05630C_A, C1_05650W_A, C1_05750C_A, C1_05790W_A, C1_06000W_A, C1_06400C_A,
C1_06480C_A, C1_06560W_A, KIN28, C1_06890C_A, C1_07050C_A, C1_07160C_A, C1_07260C_A, C1_07280C_A, C1_08110W_A, YPK1, MNN47, C1_09220W_A, C1_09320C_A, C1_09470C_A, RFA3, C1_09770W_A, C1_10130W_A, C1_10140C_A, C1_10190W_A, C1_10200C_A, C1_10280C_A, C1_10500W_A, TCB1, C1_10950C_A, C1_10970W_A,
C1_11000C_A, C1_11250W_A, C1_11260C_A, C1_11270W_A, C1_11530C_A, C1_11740W_A, C1_11860W_A, C1_12400C_A, C1_12430W_A, C1_12610W_A, C1_12680W_A, C1_12720C_A, C1_12840W_A, C1_13030C_A, C1_13060C_A, C1_13100W_A, C1_13430C_A, C1_13690C_A, C1_13790C_A, SMF13, C1_14030W_A, C1_14170W_A, C1_14350W_A, LSM5, RPN11,
C1_14470W_A, C1_14480W_A, C1_14520W_A, C1_14530W_A, C1_14580C_A, C1_14630C_A, C2_00410C_A, C2_00540W_A, C2_00750W_A, C2_00920W_A, C2_00940W_A, C2_01250W_A, C2_01530C_A, C2_02260W_A, C2_02500W_A, C2_02540W_A, C2_02720W_A, ECS3, C2_02820C_A, C2_02840C_A, C2_02870W_A, ERI1, C2_02910W_A, C2_02920W_A, C2_02930C_A,
C2_03260W_A, C2_04750W_A, C2_04850C_A, C2_05020W_A, C2_05270W_A, C2_05480C_A, C2_05510C_A, ECS2, C2_05560W_A, C2_05570C_A, C2_05590C_A, C2_05600W_A, C2_05760C_A, C2_05770W_A, C2_05840W_A, C2_05980C_A, C2_06080C_A, PPX1, C2_06230W_A, C2_06320W_A, C2_06610C_A, C2_06850W_A, C2_07010W_A, C2_07110C_A, C2_07220W_A,
C2_07420W_A, C2_08380C_A, C2_08390W_A, C2_08420W_A, C2_08850C_A, C2_08910C_A, C2_08920W_A, C2_08960C_A, C2_09250W_A, C2_09500W_A, C2_09650W_A, C2_09660W_A, C2_09670C_A, C2_09810C_A, C2_10670W_A, C2_10720C_A, C2_10740C_A, ORC2, C2_10810W_A, C2_10830W_A, C2_10850C_A, C2_10860C_A, C2_10870W_A, C3_00010C_A, C3_00050C_A,
C3_00100W_A, C3_00120W_A, C3_00140W_A, C3_00160C_A, C3_00380C_A, C3_00520W_A, C3_00620C_A, C3_00640W_A, C3_01150C_A, C3_01170W_A, C3_01210C_A, C3_01230C_A, C3_01280W_A, C3_01310W_A, C3_01520C_A, C3_01560W_A, SCM3, C3_01780C_A, C3_01790C_A, C3_02010C_A, C3_02020W_A, C3_02040C_A, C3_02090C_A, PSP2, C3_02710W_A,
C3_02760C_A, C3_02770C_A, C3_02790W_A, C3_02880W_A, C3_02900W_A, WSS1, C3_02990C_A, PHB12, C3_04150W_A, C3_04190W_A, C3_04260W_A, C3_04330C_A, C3_04370C_A, C3_04420W_A, C3_04460W_A, C3_04510W_A, C3_04620C_A, C3_04630W_A, C3_04740C_A, C3_04780C_A, C3_04790W_A, C3_04810C_A, C3_05120C_A, C3_05160C_A, C3_05790C_A,
C3_05800W_A, C3_05940C_A, C3_05950W_A, C3_06040W_A, C3_06160C_A, C3_06240C_A, C3_06260C_A, C3_06610W_A, C3_06640W_A, C3_06680C_A, C3_06690C_A, C3_06700C_A, C3_06940W_A, C3_07380W_A, C3_07490W_A, C3_07580W_A, C3_07590W_A, RAD4, C3_07670W_A, C3_07770C_A, C3_07820W_A, C3_07850W_A, C3_07900C_A, C3_07910W_A, C3_07920W_A,
C3_07940W_A, C4_00030C_A, C4_00060W_A, C4_00070C_A, C4_00080C_A, C4_00170W_A, C4_00260W_A, C4_00390W_A, C4_00410W_A, C4_00460C_A, C4_00500W_A, MMM1, C4_00580W_A, C4_00610W_A, C4_00660W_A, C4_00680W_A, C4_00710W_A, C4_00800W_A, C4_00840W_A, C4_00850C_A, C4_00860C_A, C4_00880W_A, C4_01230C_A, C4_01240C_A, C4_01460C_A,
C4_01580C_A, C4_01860C_A, C4_01960C_A, C4_02040W_A, C4_02110W_A, C4_02200C_A, SLX4, CAC1, C4_02850W_A, C4_02950C_A, MGM1, C4_03040W_A, DNF3, C4_03160C_A, C4_03200C_A, C4_03460C_A, C4_03530W_A, C4_03690C_A, C4_03950C_A, C4_04330C_A, C4_04390W_A, C4_04440W_A, C4_04520W_A, OMA1, C4_04600C_A,
C4_04660C_A, C4_04670C_A, C4_05010W_A, C4_05810W_A, C4_05860W_A, C4_05870C_A, C4_06200W_A, C4_06210C_A, C4_06470W_A, C4_06620C_A, C4_06690C_A, RVB1, C4_06810C_A, C4_06860C_A, SEM1, C4_06910W_A, MNN46, C4_07060W_A, BRR2, C4_07200C_A, C4_07210W_A, C4_07220C_A, C4_07240W_A, C5_00030W_A, C5_00040C_A,
C5_00050W_A, C5_00060C_A, C5_00120W_A, C5_00140C_A, C5_00150C_A, C5_00160W_A, C5_00170W_A, C5_00310C_A, C5_00330C_A, C5_00780C_A, C5_01090C_A, C5_01190W_A, C5_01200W_A, C5_01430C_A, C5_01490C_A, C5_01550C_A, C5_01560C_A, INP54, C5_02140C_A, C5_02190C_A, C5_02480W_A, C5_02640W_A, C5_03560W_A, C5_03570W_A, C5_03640W_A,
C5_03700C_A, C5_03780C_A, C5_04120C_A, C5_04260W_A, C5_04320C_A, C5_04350C_A, C5_04610W_A, C5_04720C_A, C5_04900C_A, C5_04910W_A, C5_04920C_A, C5_05000C_A, C5_05130C_A, C5_05140W_A, C5_05350W_A, C5_05440C_A, C5_05460C_A, C5_05510C_A, C6_00120W_A, C6_00360C_A, C6_00380C_A, C6_00390W_A, C6_00540W_A, C6_00680C_A, C6_00770C_A,
C6_01950C_A, C6_01960W_A, C6_02140W_A, C6_02720C_A, C6_02950C_A, C6_02990W_A, C6_03070C_A, C6_03180C_A, C6_03440W_A, C6_03520C_A, C6_03960W_A, C6_04060W_A, C6_04420W_A, C6_04510C_A, C6_04650W_A, C7_00030W_A, C7_00040C_A, C7_00120W_A, C7_00140C_A, C7_00150W_A, C7_00250C_A, C7_00420C_A, C7_00450C_A, C7_00600C_A, C7_01030C_A,
C7_01150W_A, C7_01170C_A, C7_01270C_A, C7_01570C_A, C7_01610W_A, C7_01650W_A, C7_01700W_A, C7_01990C_A, C7_02110W_A, C7_02480W_A, C7_02600C_A, C7_02780W_A, C7_02850W_A, C7_02930C_A, C7_02960C_A, C7_03140W_A, C7_03150W_A, C7_03160W_A, C7_03370C_A, C7_03460W_A, C7_03470W_A, C7_03480W_A, C7_03580C_A, C7_03660C_A, C7_03680W_A,
C7_03690W_A, C7_03890C_A, C7_03980W_A, ENV7, C7_04120W_A, C7_04140C_A, C7_04150W_A, C7_04210C_A, C7_04240C_A, C7_04260W_A, C7_04310C_A, C7_04340C_A, CAF16, CAN3, CAS5, CCH1, CCS1, CCT2, CCT6, CCT7, CCT8, CDC10, CDC11, CDC12, CDC23,
CDC34, CDC4, CDC46, CDC54, CDC60, CDR1, CDR2, CEF3, CHS7, CLG1, CLN3, CMD1, CMK2, CMP1, CM_00340W, CNB1, CNS1, CNT, COB, COF1, COQ6, COX13, CPR3, CRL1, CRZ1,
CR_00040C_A, CR_00060C_A, CR_00090C_A, CR_00160C_A, NGS1, CR_00220W_A, CR_00230W_A, CR_00270C_A, CR_00280C_A, CR_00430C_A, CR_00670C_A, TAF10, CR_01350C_A, CR_01440C_A, CR_01710W_A, CR_01950W_A, CR_02030C_A, CR_02300C_A, CR_02470W_A, CR_02570C_A, DOM34, CR_03330W_A, CR_03560W_A, CR_03670W_A, CR_03760W_A,
TAF12L, CR_04020C_A, CR_04120C_A, CR_04140W_A, CR_04160C_A, CR_04170W_A, CR_04220C_A, CR_04240C_A, CR_04270C_A, CR_04350C_A, CR_04390C_A, CR_04600W_A, CR_04650W_A, CR_05440W_A, CR_05470C_A, CR_05540C_A, CR_05550C_A, CR_05560W_A, CR_06040W_A, CR_06270W_A, CR_06290C_A, CR_06550C_A, CR_06600C_A, CR_07080W_A, CR_07160C_A,
CR_07170W_A, CR_07250C_A, CR_07320C_A, CR_07370W_A, CR_07480W_A, FUN30, CR_07910C_A, CR_08000C_A, CR_08550W_A, UBC9, CR_08590W_A, CR_08620C_A, CR_08650C_A, CR_08670C_A, CR_10530W_A, CSM3, CSP2, CST5, CTA1, CTA2, CTF18, CTF8, CYS3, DAK2, DAL5,
DBF4, DBP2, DBP3, DBP5, DBP7, DCK1, DCR1, DDI1, DES1, DJP1, DPB2, DPB4, DPM1, DPM3, DPP3, DTD2, DUS4, DUT1, DYN1, EAF6, EBP1, ECM21, ECM38, ECM42, EFB1,
EFT2, EGD1, EGD2, ELC1, EMC9, EMP46, ENA21, ENP2, ERG1, ERG12, ERO1, ERP5, ERV25, FAA2-3, FAA21, FAD3, FAS1, FAS2, FAV1, FBA1, FBP1, FGR10, FLC1, FLC2, FLO9,
FMP45, FRE30, FRE7, FRS1, FUM11, FUR1, GCD11, GCN20, GDA1, GFA1, GIN1, GLN4, GLO3, GPR1, GPX3, GSC1, GTT12, GUA1, GUS1, GUT2, GVP36, GYP7, HAC1, HAK1, HAS1,
HBR3, HCA4, HEM1, HEM13, HET1, HEX3, HGH1, HGT16, HIP1, HIS5, HIS7, HOM2, HPA2, HPT1, HRT1, HSE1, HST7, HTS1, HYM1, HYU1, IFA4, IFD6, IFF4, IFF6, IFI3,
IFM1, ILS1, ILV1, IMH3, IML2, IMP1, IMP4, INN1, IRO1, IRR1, JAB1, KAP120, KAR3, KAR4, KEL1, KIC1, KIP4, KRE30, KRE5, KRE9, KRR1, KRS1, LAS1, LAT1, LHS1,
LKH1, LMO1, LSC2, LSM6, LTP1, MAK21, MAL2, MCA1, MCI4, MCM2, MCM3, MCM6, MDN1, MEC1, MED19, MET2, MGM101, MIM1, MIS12, MIT1, MKC1, MKK2, MLC1, MLH1, MMD1,
MNL1, MNN1, MNN14, MNN15, MNR2, MOB1, MOB2, MPH1, MPP10, MRE11, MRP8, MRV2, MSH2, MSH6, MSS4, MTG2, MTS1, MUM2, MVD, MXR1, MYO2, NAD4, NAP1, NAT4, NBP35,
NCE103, NEP1, NHP2, NIT3, NOC2, NOG1, NOG2, NOP10, NOP4, NOP5, NOP6, NRG1, NSP1, NTF2, NTG1, NUP159, OCH1, OFD1, OFR1, OGG1, OLE2, OPT4, OPT7, ORC1, OYE23,
OYE32, PAN6, PDA1, PDB1, PDC11, PDE1, PDX3, PEP3, PEX19, PFK1, PFY1, PGA10, PGA13, PGA4, PGA55, PGI1, PGK1, PHB2, PHM5, PHO13, PHO89, PHR1, PHR2, PIF1, PIN3,
PMC1, PMI1, PMT1, PMT4, PMT6, PNC1, PNP1, POB3, POL1, POL2, POL3, POL30, POL32, POL93, POP3, POT1, PPH3, PRA1, PRC3, PRE2, PRE5, PRE6, PRM9, PRO1, PRP5,
PRP8, PRT1, PSD1, PSF2, PSF3, PSY2, PTC1, PTC2, PUS4, PWP1, RAD1, RAD10, RAD16, RAD2, RAD3, RAD50, RAD51, RAD59, RAD7, RAS2, RBK1, RCA1, RFC3, RCN1, RCT1,
RDH54, RDI1, REP1, RET2, RFA1, RFA2, RFC1, RFC4, RFC5, RGD3, RHB1, RIM1, RIM8, RLP24, RNA1, RNR1, RNR22, RNR3, ROT1, RPA135, RPA190, RPC11, RPL10, RPL12, RPL16A,
RPL18, RPL19A, RPL23A, RPL25, RPL29, RPL39, RPL6, RPN10, RPN5, RPP1B, RPP2A, RPS10, RPS15, RPS16A, RPS18, RPS19A, RPS21B, RPS23A, RPS24, RPS25B, RPS26A, RPS8A, RPS9B, RPT5, RRP15,
RRP6, RRS1, RTA2, RUB1, RVS161, SAC6, SAH1, SAM2, SAP1, SAP10, SAP30, SCL1, SCS7, SDH1, SEC10, SEC13, SEC2, SEC26, SEC6, SEC7, SEC72, SES1, SFI1, SGT1, SGT2,
SHP1, SIP5, SKN1, SMC1, SMC3, SMC5, SMC6, SMT3, SOD3, SOD5, SOF1, SPB1, SPC2, SPC3, SPE2, SPO72, SPT23, SPT6, SRB1, SRD1, SRO77, SSB1, SSU81, STE13, SUI2,
SUI3, SUR2, SWE1, SWI4, SYS1, TAF19, TDH3, TEF1, TEF2, TEL1, TERT, TES1, TES15, THS1, TIF11, TIF35, TIF4631, TIM17, TIM22, TIM54, TIM8, TIP120, TLO1, TLO10, TLO11,
TLO13, TLO16, TLO4, TLO5, TLO7, TLO8, TOK1, TOM6, TOP2, TOR1, TPK1, TPM2, TPO4, TRK1, TRP1, TRP4, TRP5, TRS33, TSR1, TUF1, TUP1, TYS1, UBA4, UBI3, UBR1,
UGA6, URA1, URA3, URA6, USO6, UTP18, UTP9, UTR2, VMA10, VPS1, VPS20, VPS24, VPS53, WOR2, WRS1, WSC1, YBL053, YBN5, YKU80, YME1, YPD1, YPT1, ZCF31, ZCF35, ZCF38,
ZCF5, ZDS1, ZRT101, ZUO1, tH(GUG)5mt, tR(CCU)1, tS(GCU)3mt, tT(UGU)4mt, tY(GUA)6mt

RNA-seq analysis - WT vs TF Deletion (indirect evidence; PMID 40265929). Strain SC5314. Condition: Cultured in YPD medium with 400 micromolar of iron chelator bathophenanthrolinedisulfonic acid (BPS) for 24 h, and subsequently cultured in YPD medium for 5 h (high iron environment). Transcription factor gene deletion. Genes positively regulated (2007):
AAT1, AAT22, ABG1, ABP140, ABP2, ACB1, ACH1, ACO2, ACP12, ACS2, ACT1, ADR1, AGC1, AGE1, AGE3, AGM1, AGO1, AHA1, ALA1, ALG11, ALG2, ALG6, ALG7, ALG8, ALI1,
ALT1, AMN1, ANB1, ANP1, APE2, APE3, APL2, APL4, APL5, APM4, APN2, ARC18, ARC19, ARC35, ARC40, ARF2, ARG3, ARL1, ARL3, ARO2, ARO3, ARO4, ARO7, ARP1, ARP8,
ARP9, ASC1, ASE1, ASF1, ASG1, ASH2, ASK1, ASN1, ASR2, ATP20, ATP7, AVT1, AXL1, AXL2, BEM1, BET4, BFR1, BGL22, BIG1, BLP1, BMT1, BNI1, BOI2, BRE1, BRN1,
BUB1, BUB2, BUB3, BUD16, BUD2, BUD31, BUD7, BUL4, C1_00160C_A, C1_00370W_A, NAA25, C1_00510W_A, C1_00660C_A, C1_00700W_A, C1_00790W_A, C1_00810W_A, C1_00820W_A, GEM1, TSC13, KRP1, C1_01250W_A, C1_01300W_A, HOT1, C1_01530C_A, C1_01580W_A,
C1_01620C_A, C1_01680C_A, C1_01720C_A, C1_01750W_A, NRI2, C1_01820C_A, C1_01860W_A, C1_01910W_A, C1_01940C_A, C1_01950C_A, C1_02090C_A, C1_02100W_A, C1_02160W_A, ATG5, C1_02210W_A, C1_02220C_A, C1_02240W_A, C1_02300W_A, C1_02320C_A, C1_02330C_A, C1_02370C_A, C1_02410C_A, C1_02430C_A, C1_02450C_A, C1_02490C_A,
C1_02500W_A, C1_02510W_A, C1_02720W_A, C1_02740C_A, RSC2, C1_02780W_A, C1_02830W_A, C1_02900C_A, C1_03040W_A, C1_03280W_A, C1_03370W_A, C1_03400W_A, C1_03410W_A, SIP3, C1_03540C_A, C1_03600W_A, C1_03620C_A, C1_03630W_A, C1_03790C_A, C1_03840W_A, C1_03920C_A, NUE2, C1_03940W_A, C1_03950C_A, C1_04030W_A,
C1_04040C_A, C1_04090C_A, C1_04110W_A, C1_04150C_A, C1_04160C_A, C1_04180W_A, BST1, C1_04200C_A, C1_04280C_A, C1_04340C_A, C1_04620W_A, C1_04700C_A, C1_04710C_A, C1_04720W_A, C1_04780C_A, C1_04820C_A, C1_04840C_A, C1_04850C_A, C1_04910C_A, C1_04930C_A, C1_04970W_A, C1_04980C_A, C1_05010C_A, C1_05180C_A, C1_05190C_A,
C1_05230W_A, C1_05370C_A, C1_05390C_A, C1_05420W_A, C1_05630C_A, C1_05660C_A, C1_05720W_A, C1_05740C_A, RSC9, C1_05930C_A, C1_05950C_A, C1_05990C_A, C1_06030C_A, C1_06070W_A, SKY1, C1_06120C_A, C1_06200W_A, C1_06270W_A, C1_06310W_A, C1_06320W_A, C1_06360W_A, C1_06410W_A, C1_06420C_A, C1_06440C_A, C1_06470W_A,
C1_06480C_A, C1_06490C_A, C1_06500W_A, C1_06630W_A, C1_06640C_A, NAA20, C1_06700W_A, C1_06760C_A, C1_06800W_A, C1_06830W_A, C1_06890C_A, C1_06920C_A, C1_07010W_A, C1_07060C_A, C1_07090C_A, C1_07100C_A, C1_07340W_A, C1_07360W_A, C1_07400C_A, C1_07440W_A, C1_07490C_A, C1_07510W_A, C1_07570C_A, C1_07590C_A, C1_07690C_A,
C1_07780W_A, C1_07790C_A, C1_07810C_A, C1_07820W_A, C1_07860W_A, C1_08110W_A, C1_08150C_A, C1_08440C_A, C1_08490W_A, C1_08690W_A, C1_08830C_A, C1_08840W_A, C1_08890C_A, PPR13, C1_08920W_A, C1_08960W_A, C1_09000W_A, C1_09020W_A, C1_09040C_A, C1_09060C_A, C1_09070W_A, C1_09110W_A, C1_09280W_A, C1_09330W_A, C1_09350W_A,
C1_09390W_A, C1_09520C_A, C1_09610W_A, C1_09940W_A, C1_10110W_A, C1_10130W_A, C1_10170W_A, C1_10310W_A, C1_10320W_A, C1_10330C_A, C1_10360C_A, C1_10410W_A, C1_10440W_A, C1_10470W_A, C1_10500W_A, C1_10590W_A, C1_10620W_A, C1_10630C_A, C1_10810W_A, C1_10820C_A, C1_10880W_A, C1_10890C_A, C1_10950C_A, C1_10960W_A, C1_11110C_A,
C1_11430W_A, C1_11600W_A, C1_11720W_A, C1_11770C_A, C1_11800C_A, C1_11860W_A, C1_11880W_A, C1_11910W_A, C1_11940C_A, C1_11960C_A, CWP419, C1_12070C_A, C1_12110C_A, C1_12240C_A, C1_12280C_A, C1_12350W_A, C1_12370W_A, C1_12480W_A, C1_12530C_A, C1_12540W_A, C1_12610W_A, C1_12630C_A, C1_12640W_A, MMS2, C1_12660W_A,
C1_12670C_A, C1_12680W_A, C1_12690C_A, C1_12740W_A, C1_12760W_A, C1_12820C_A, C1_12830C_A, C1_12880C_A, C1_12910W_A, C1_12920C_A, C1_12950W_A, C1_13000W_A, C1_13030C_A, C1_13060C_A, C1_13250W_A, C1_13260W_A, C1_13270W_A, C1_13280C_A, CGA1, C1_13370W_A, C1_13560W_A, C1_13650C_A, C1_13720W_A, C1_13750C_A, C1_13770C_A,
C1_14090W_A, C1_14200W_A, RSC8, C1_14630C_A, HMA1, RSC58, C2_00590W_A, RSC4, C2_01030W_A, VPS54, C2_01220W_A, C2_01260W_A, C2_01310W_A, RPN9, C2_01340W_A, NRI1, ENT2, C2_01440C_A, C2_01650W_A, C2_01660C_A, C2_01720C_A, C2_01730W_A, C2_01740C_A, C2_01760C_A, C2_01820C_A,
C2_01860C_A, C2_01900C_A, C2_01910W_A, C2_01930C_A, C2_02000W_A, C2_02050C_A, C2_02090W_A, C2_02120W_A, C2_02150C_A, C2_02170W_A, ZRT3, C2_02190C_A, ZRC1, C2_02270C_A, C2_02540W_A, C2_02840C_A, C2_03110W_A, C2_03210W_A, C2_03340W_A, C2_03560C_A, C2_03700W_A, SMX2, C2_03890W_A, SNF6, C2_03950W_A,
C2_03970W_A, C2_04070C_A, C2_04080W_A, C2_04100W_A, C2_04120C_A, RIM111, C2_04320W_A, C2_04330C_A, C2_04340C_A, TIF33, C2_04380C_A, C2_04520C_A, C2_04570W_A, C2_04670W_A, C2_04730W_A, C2_04740C_A, C2_04780W_A, C2_04790C_A, C2_04820W_A, C2_04870C_A, C2_04990W_A, C2_05220C_A, C2_05270W_A, C2_05290C_A, C2_05300C_A,
C2_05380W_A, C2_05400W_A, C2_05410W_A, C2_05420C_A, C2_05520W_A, SNP1, C2_05580W_A, C2_05670C_A, C2_05710C_A, C2_05750W_A, C2_05800C_A, C2_05840W_A, C2_05850C_A, C2_06030W_A, C2_06040C_A, C2_06270W_A, C2_06280C_A, C2_06560W_A, C2_06570C_A, SKY2, C2_06620W_A, C2_06650C_A, C2_06710W_A, C2_06740W_A, C2_06750C_A,
C2_06760C_A, C2_06770W_A, C2_06790W_A, C2_06800C_A, C2_06920C_A, C2_07010W_A, C2_07030C_A, SNF12, C2_07140W_A, C2_07190C_A, C2_07200W_A, C2_07250C_A, C2_07370W_A, C2_07390C_A, C2_07440C_A, C2_07510W_A, C2_07640W_A, C2_07650C_A, C2_07680W_A, C2_07770C_A, C2_07800W_A, C2_07870C_A, C2_07910C_A, C2_08160C_A, C2_08200W_A,
YCK22, C2_08320C_A, C2_08530C_A, C2_08540C_A, C2_08620W_A, C2_08630C_A, C2_08740W_A, C2_08840W_A, C2_08990C_A, C2_09030W_A, C2_09040W_A, C2_09050C_A, C2_09070C_A, C2_09100C_A, C2_09180W_A, C2_09240C_A, RHA1, C2_09480W_A, C2_09500W_A, C2_09550C_A, C2_09560C_A, C2_09590C_A, C2_09620W_A, C2_09660W_A, C2_09670C_A,
C2_09680W_A, C2_09690C_A, C2_09760W_A, C2_09780C_A, COE1, C2_09830C_A, C2_09910C_A, C2_09920W_A, C2_09960W_A, C2_09970C_A, C2_10010C_A, C2_10060C_A, C2_10070W_A, UBP8, C2_10160W_A, C2_10200W_A, C2_10320C_A, C2_10720C_A, C2_10790C_A, C2_10800W_A, C2_10820C_A, C2_10860C_A, C3_00340W_A, C3_00380C_A, C3_00530C_A,
C3_00570C_A, C3_00610W_A, C3_00630W_A, C3_00660W_A, C3_00680C_A, C3_00730W_A, C3_00790W_A, C3_00830C_A, C3_00950C_A, C3_01070C_A, C3_01100W_A, C3_01120W_A, C3_01140W_A, C3_01150C_A, C3_01170W_A, C3_01190C_A, C3_01220W_A, C3_01260C_A, C3_01430W_A, C3_01440C_A, C3_01520C_A, C3_01540W_A, C3_01670W_A, C3_01680C_A, C3_01690W_A,
C3_01720C_A, C3_01800C_A, C3_01820W_A, C3_01850W_A, PMP3, C3_01940C_A, C3_01950C_A, C3_02180C_A, C3_02200W_A, C3_02210C_A, C3_02260C_A, C3_02290W_A, C3_02350W_A, PET111, STH1, YSY6, C3_02580C_A, C3_02620C_A, C3_02690C_A, C3_02720W_A, NSG2, C3_02840W_A, C3_02850C_A, BET5, C3_03070W_A,
C3_03080W_A, C3_03270W_A, C3_03380W_A, C3_03470W_A, C3_03510C_A, C3_03540W_A, C3_03670W_A, C3_03930W_A, C3_04100W_A, C3_04170W_A, C3_04230W_A, C3_04370C_A, SNU13, C3_04510W_A, C3_04590W_A, C3_04780C_A, C3_05060W_A, C3_05290C_A, C3_05300C_A, C3_05330C_A, C3_05380W_A, C3_05400C_A, RTK1, C3_05430W_A, C3_05450C_A,
C3_05460W_A, C3_05510W_A, C3_05680W_A, C3_05760W_A, C3_05790C_A, C3_05800W_A, C3_05820W_A, C3_05850W_A, C3_05860C_A, C3_05880C_A, C3_05940C_A, C3_05950W_A, C3_06240C_A, C3_06260C_A, C3_06400C_A, C3_06420C_A, C3_06520C_A, C3_06540C_A, C3_06550C_A, C3_06600C_A, C3_06610W_A, C3_06670C_A, C3_06750W_A, C3_06760W_A, C3_06800C_A,
C3_06810W_A, C3_06830C_A, C3_06860C_A, IML3, C3_06970W_A, C3_06990W_A, C3_07030C_A, C3_07050W_A, C3_07110W_A, C3_07130W_A, C3_07140C_A, C3_07170C_A, DRS2, C3_07280C_A, C3_07390C_A, C3_07400W_A, C3_07420W_A, C3_07460W_A, C3_07540C_A, C3_07600W_A, C3_07690C_A, C4_00380W_A, C4_00420C_A, C4_00500W_A, C4_00660W_A,
C4_00770C_A, YPP1, C4_00800W_A, C4_00880W_A, C4_00910C_A, C4_00920C_A, C4_00940W_A, C4_01020C_A, C4_01140C_A, C4_01310W_A, C4_01430C_A, C4_01470W_A, C4_01500W_A, C4_01560C_A, C4_01600C_A, C4_01610C_A, C4_01620C_A, C4_01630C_A, C4_01640C_A, C4_01660W_A, C4_01710C_A, C4_01720C_A, C4_01780C_A, C4_01910W_A, C4_01970W_A,
C4_02090C_A, GPI14, C4_02160C_A, C4_02260C_A, C4_02400C_A, C4_02430W_A, C4_02450W_A, C4_02460W_A, C4_02670W_A, C4_02700W_A, C4_02780W_A, C4_02880C_A, C4_02950C_A, C4_03050C_A, C4_03080W_A, C4_03130W_A, C4_03140C_A, C4_03170W_A, C4_03290W_A, C4_03300C_A, C4_03320W_A, C4_03580W_A, C4_03600C_A, C4_03680C_A, C4_03730C_A,
C4_03740W_A, C4_03750C_A, C4_03770W_A, C4_03810W_A, C4_03830W_A, C4_03850W_A, C4_03860C_A, C4_03870C_A, C4_03930C_A, C4_03990C_A, C4_04120C_A, C4_04160W_A, C4_04190C_A, C4_04200C_A, C4_04280C_A, C4_04390W_A, C4_04490C_A, C4_04520W_A, C4_04650W_A, C4_04760C_A, C4_04800W_A, C4_04810C_A, C4_04860W_A, C4_04870C_A, C4_04950W_A,
HUB1, C4_05080C_A, C4_05160C_A, C4_05180C_A, PIS1, C4_05220C_A, C4_05230C_A, C4_05260W_A, C4_05310W_A, C4_05330C_A, C4_05340W_A, C4_05360C_A, C4_05380C_A, C4_05390W_A, SEG1, C4_05790W_A, C4_05800C_A, C4_05820W_A, C4_05890W_A, MZT1, C4_06090C_A, C4_06210C_A, C4_06230C_A, C4_06240W_A, SYF1,
C4_06420W_A, C4_06430C_A, C4_06440C_A, CCJ1, C4_06670W_A, C4_06680C_A, C4_06770W_A, C4_06840W_A, C4_06850C_A, C4_06950W_A, C4_07080C_A, C4_07160W_A, C5_00050W_A, C5_00120W_A, C5_00130C_A, C5_00260W_A, EIP1, C5_00400C_A, DNF2, C5_00610C_A, C5_00620W_A, C5_00780C_A, C5_00820W_A, C5_00840W_A, C5_01020C_A,
C5_01050C_A, C5_01070C_A, C5_01110W_A, C5_01220W_A, C5_01230C_A, C5_01300C_A, C5_01350W_A, C5_01410C_A, C5_01440C_A, C5_01470C_A, C5_01530C_A, C5_01540W_A, C5_01550C_A, C5_01590W_A, C5_01610W_A, C5_01870W_A, C5_01900C_A, C5_01990W_A, C5_02200W_A, C5_02280C_A, C5_02320C_A, C5_02330W_A, SRG1, C5_02390C_A, C5_02450W_A,
C5_02500C_A, C5_02510C_A, C5_02520W_A, C5_02560C_A, C5_02580W_A, C5_02590C_A, C5_02640W_A, C5_02660C_A, HIR2, SPT8, C5_02980C_A, C5_03000C_A, SNU66, C5_03100C_A, C5_03110C_A, C5_03120W_A, C5_03170C_A, C5_03260C_A, C5_03290C_A, C5_03300C_A, C5_03370C_A, C5_03410C_A, C5_03440W_A, C5_03830C_A, C5_03840W_A,
C5_03850W_A, C5_03910C_A, C5_03930C_A, C5_03950W_A, C5_03980W_A, C5_04150C_A, C5_04290C_A, C5_04310W_A, C5_04360C_A, C5_04410C_A, C5_04530W_A, C5_04540C_A, C5_04550W_A, C5_04610W_A, C5_04620C_A, SPT4, C5_04850W_A, C5_04860C_A, C5_04910W_A, C5_04950C_A, C5_04990W_A, C5_05020C_A, MSS2, C5_05140W_A, C5_05200C_A,
C5_05210W_A, C5_05250C_A, C5_05360C_A, C6_00270W_A, C6_00400C_A, SME1, C6_00560W_A, AEP1, C6_01120C_A, C6_01130W_A, C6_01220C_A, C6_01330C_A, C6_01340C_A, C6_01350W_A, C6_01360W_A, C6_01370W_A, C6_01380C_A, C6_01470W_A, C6_01480W_A, PMP1, C6_01560W_A, C6_01780C_A, C6_01880W_A, C6_02150C_A, C6_02190C_A,
C6_02310W_A, C6_02330W_A, C6_02350C_A, C6_02370C_A, C6_02380W_A, C6_02400W_A, C6_02460C_A, C6_02470W_A, C6_02530C_A, C6_02540C_A, C6_02650C_A, C6_02680W_A, C6_02810C_A, C6_02980C_A, C6_03040C_A, C6_03050C_A, C6_03110C_A, C6_03180C_A, EMF1, C6_03210C_A, C6_03420W_A, C6_03470W_A, C6_03550C_A, C6_03730C_A, C6_03820C_A,
C6_03990C_A, C6_04060W_A, C6_04100W_A, C6_04120C_A, C6_04180W_A, C6_04340W_A, C6_04370W_A, C6_04450W_A, C7_00230W_A, C7_00410C_A, C7_00460W_A, C7_00490C_A, C7_00500W_A, CTR9, C7_00590W_A, INP52, C7_00680W_A, C7_00760C_A, C7_00790W_A, C7_00810W_A, C7_00840C_A, C7_00920C_A, KEX1, C7_01000C_A, C7_01030C_A,
C7_01100C_A, C7_01130C_A, C7_01160C_A, C7_01170C_A, MDM12, C7_01260W_A, C7_01280C_A, C7_01320W_A, C7_01350C_A, FMP28, C7_01390W_A, C7_01400C_A, C7_01440W_A, SPC72, C7_01480W_A, COE2, C7_01600W_A, C7_01660C_A, C7_01710W_A, C7_01720W_A, C7_01740C_A, NSL1, C7_01950W_A, C7_02090C_A, C7_02100W_A,
C7_02120C_A, C7_02290W_A, C7_02310C_A, C7_02340C_A, C7_02470C_A, LSM4, C7_02520W_A, C7_02530C_A, C7_02550C_A, C7_02560W_A, C7_02600C_A, C7_02630W_A, C7_02660C_A, C7_02670W_A, EPT1, C7_03000C_A, SAP190, C7_03040W_A, C7_03050W_A, C7_03210W_A, C7_03260C_A, C7_03270W_A, C7_03400C_A, C7_03410C_A, C7_03480W_A,
C7_03500W_A, SDD3, C7_03650W_A, C7_03660C_A, C7_03780C_A, C7_03800W_A, C7_03830C_A, C7_03840W_A, C7_03850W_A, C7_04200C_A, CAK1, CAM1, CAM1-1, CAS1, CBK1, CBR1, CCE1, CCN1, CCT2, CCT3, CCT5, CCT6, CCT7, CCW14, CDC10,
CDC11, CDC12, CDC14, CDC24, CDC27, CDC28, CDC3, CDC42, CDC43, CDC45, CDC47, CDC5, CDC53, CDC54, CDC6, CDC68, CDR4, CDS1, CEF3, CFL1, CGT1, CHA1, CHC1, CHL4, CHS1,
CHS6, CHS8, CHT2, CHT3, CIT1, CKA2, CKB2, CLA4, CLB2, CLB4, COG4, COI1, COQ4, COQ5, COX17, COX7, CRM1, CRN1, CR_00340C_A, CR_00350W_A, CR_00430C_A, CR_00470W_A, CR_00490W_A, CR_00530W_A, CR_00570W_A,
CR_00600C_A, VHR1, CR_00700W_A, CR_00910W_A, CR_00990W_A, CR_01020C_A, PRP40, CR_01070W_A, CR_01080W_A, CR_01100C_A, CR_01180W_A, CR_01260W_A, CR_01280C_A, CR_01370C_A, CR_01380W_A, GPI15, CR_01490C_A, CR_01550C_A, CR_01670W_A, CR_01820W_A, CR_01950W_A, FRK1, CR_02260C_A, CR_02270C_A, CR_02300C_A,
CR_02320W_A, CR_02380C_A, CR_02500W_A, CR_02550C_A, CR_02570C_A, NUE1, CR_02610C_A, CR_02620C_A, CR_02630C_A, CR_02660C_A, CR_02680W_A, CR_02690W_A, CR_02700W_A, CR_02800C_A, CR_02880W_A, CR_02890C_A, CR_03130W_A, CR_03180W_A, CR_03260W_A, VHT1, CR_03400W_A, CR_03430W_A, CR_03470W_A, CR_03600C_A, CR_03640C_A,
CR_03740C_A, CR_03780C_A, CR_03860C_A, CR_03950W_A, CR_04140W_A, CR_04160C_A, CR_04230W_A, CR_04280C_A, CR_04300W_A, CR_04370W_A, CR_04410W_A, CR_04560C_A, CR_04580W_A, CR_04650W_A, INO80, CR_04730W_A, CR_04760C_A, CR_04770C_A, CR_04850C_A, CR_04880W_A, CR_05140W_A, CR_05160C_A, CR_05210W_A, CR_05310W_A, CR_05330W_A,
CR_05370W_A, CR_05500C_A, CR_05680C_A, CR_05700C_A, CR_05710C_A, MDM36, CR_05800C_A, CR_05910W_A, CR_05970C_A, CR_06170W_A, CR_06190C_A, CR_06200C_A, CR_06210C_A, CR_06220C_A, CR_06230W_A, CR_06330C_A, CR_06380C_A, CR_06430W_A, CR_06450W_A, HRD1, CR_06520C_A, CR_06600C_A, CR_06620W_A, ICE2, CR_06650C_A,
SPC97, CR_06840W_A, CR_06850C_A, CR_06920W_A, CR_06930W_A, ORC5, CR_06970C_A, CR_06980W_A, CR_07020W_A, CR_07110C_A, CR_07120C_A, CR_07320C_A, CR_07350W_A, CR_07460C_A, CR_07470W_A, CR_07570W_A, FUN30, CR_07660C_A, CR_07780W_A, CR_07830C_A, CR_07840C_A, CR_08260C_A, CR_08440W_A, CR_08450C_A, CR_08480C_A,
CR_08500W_A, CR_08620C_A, CR_08640C_A, CR_08830W_A, CR_08900C_A, CR_08930C_A, CR_08980C_A, CR_09010C_A, CR_09060W_A, CR_09070C_A, CR_09090C_A, CR_09110C_A, CR_09150W_A, CR_09230C_A, CR_09310W_A, CR_09330C_A, CR_09410W_A, CR_09440C_A, CR_09460C_A, PRP4, CR_09490W_A, CR_09500C_A, CR_09510C_A, STU2, CR_09530C_A,
CR_09570W_A, CR_09580C_A, CR_09590W_A, CR_09620C_A, CR_09640C_A, CR_09660W_A, CR_09670C_A, CR_09740W_A, CR_09750C_A, CR_09800C_A, CR_09810W_A, CR_09830W_A, CR_09840C_A, CR_09990W_A, CR_10020C_A, CR_10060W_A, CR_10120C_A, CR_10130W_A, CR_10140W_A, CR_10170C_A, CR_10180W_A, CR_10190C_A, CR_10260W_A, CR_10280W_A, CR_10380C_A,
CR_10390W_A, CR_10400W_A, CR_10420W_A, CR_10430C_A, BPL1, CR_10630W_A, CR_10730C_A, CR_10750C_A, SMD1, CSI2, CSO99, CSP37, CSR1, CTA7, CTF5, CTN1, CTP1, CUP2, CWH41, CWH43, CWH8, CYB5, CYK3, CYS4, DAD1,
DAD2, DAD3, DAD4, DBF2, DBF4, DCG1, DED81, DFR1, DIE2, DIM1, DIT1, DIT2, DLD1, DNM1, DOT1, DOT6, DPM1, DPM2, DPP2, DPS1-1, DRG1, DSE1, DSL1, DUN1, EAF3,
ECM25, ECM33, ECM331, ECM39, EFB1, EFT2, EGD1, EGD2, EIF4E, ELF1, EMP24, EMP70, END3, ENG1, ENP1, ENP2, ERB1, ERD1, ERF1, ERG10, ERG11, ERG12, ERG13, ERG2, ERG20,
ERG24, ERG25, ERG251, ERG26, ERG27, ERG28, ERG3, ERG4, ERG5, ERG6, ERG7, ERG9, ERP5, ERV25, ERV29, ERV46, ESC4, ESP1, EXM2, EXO1, EXO84, FAA4, FCR1, FCR3, FCY23,
FDH3, FEN1, FEN12, FGR14, FGR23, FGR27, FGR29, FGR34, FGR41, FGR44, FGR6-1, FGR6-10, FGR6-3, FGR6-4, FHL1, FKH2, FMA1, FOL1, FRE10, FRP1, FRP2, FRP3, FRS1, FRS2, FTR1,
FUN12, GAD1, GAL1, GAL10, GAL102, GAL7, GBP2, GCD7, GCF1, GCN2, GCN20, GCV3, GDT1, GEA2, GFA1, GGA2, GIN1, GIN4, GIR2, GIS2, GIT2, GIT3, GLC7, GLN3, GLN4,
GLX3, GLY1, GND1, GOR1, GPA2, GPI1, GPI13, GPI7, GPI8, GRE3, GRP2, GRX3, GSG1, GSP1, GUA1, GUK1, GUP1, GUS1, GVP36, GWT1, GYP2, GYP8, HAP5, HAT1, HBR1,
HBR2, HCH1, HCR1, HEM1, HEM14, HEM4, HFL2, HGC1, HGH1, HGT17, HGT2, HHF1, HHF22, HHO1, HHT2, HHT21, HIS1, HIS4, HIS7, HMG1, HMS1, HMT1, HOF1, HOM6, HPT1,
HRR25, HRT2, HSK3, HSL1, HSM3, HSP30, HSP31, HTA1, HTA2, HTA3, HTB1, HUT1, HYM1, IAH1, IDI1, IFE1, IHD2, ILV2, ILV3, ILV6, IMG2, IMH3, IML2, INP51, INT1,
IPK1, IQG1, IST1, ISY1, ITR1, JEN2, JIP5, KAR2, KEX2, KIP1, KIP2, KIS2, KRS1, LAG1, LEA1, LEM3, LHP1, LMO1, LRG1, LRO1, LSP1, LTE1, LTV1, LYS1, LYS142,
LYS144, LYS2, LYS22, LYS5, MAD2, MAF1, MAK16, MAK21, MAL31, MCD1, MCD4, MCM1, MSC7, MCT1, MDG1, MDH1, MDH1-1, MDJ2, MDL1, MDM10, MED1, MED10, MED14, MED16, MED17,
MED20, MED21, MED22, MED5, MED7, MED8, MES1, MET14, MET18, MET28, MET8, MGE1, MIA40, MID1, MLC1, MMS21, MNN10, MNN11, MNN13, MNN2, MNN21, MNN24, MNN26, MNN45, MNN9,
MNS1, MNT1, MNT2, MNT3, MNT4, MON2, MP65, C5_01700W_A, MRP20, MRP7, MRPL10, MRPL3, MRPL33, MRPL37, MRPL6, MRPL8, MRPS9, MRS2, MRS4, MRS7, MRT4, MSB1, MSH3, MSH6, MSI3,
MSU1, MTR10, MTS1, MTW1, MVB12, MYO1, MYO2, NAG3, NAM7, NAN1, NCP1, NDE1, NEP1, NHP6A, NIP1, NIT2, NMD5, NMT1, NOC2, NOG1, NOP15, NOP4, NOT3, NRM1, NRP1,
NTF2, NUO1, NUP188, NUP49, NUP60, NUP84, NUP85, OCH1, OPT6, OSM2, OST1, OXR1, PAD1, PAM17, PAN3, PAN6, PAP1, PCD1, PCL2, PDB1, PDI1, PDR6, PEA2, PEL1, PES1,
PEX11, PEX12, PEX22, PEX3, PEX6, PEX8, PFK26, PGA10, PGA14, PGA32, PGA38, PGA43, PGA53, PGA54, PGA56, PGA59, PGA6, PGA7, PGM2, PHA2, PHB2, PHO81, PHO88, PHO91, PHR2,
PIKALPHA, PIL1, PIN4, PKH2, PLB3, PLB4.5, PLC1, PLD1, PMA1, PMI1, PMM1, PMS1, PMT1, PMT2, PMT5, POL1, POL30, POL5, POM152, POR1, POS5, PPT1, PPT2, PPZ1, PRE8,
PRI2, PRO2, PRP3, PRP39, PRP42, PRS1, PRT1, PSD2, PSF1, PTC2, PTC4, PTC8, PTH1, PUS7, PWP1, PYC2, QDR1, RAD23, RAD9, RAM1, RAP1, RAS1, RAX1, RAX2, RBE1,
RBF1, RBP1, RBT5, RCE1, RFC3, RCH1, RCY1, REI1, RET2, RFC2, RGD1, RHD1, RHD2, RHO1, RHO3, RIC1, RIM11, RIM2, RKI1, RLI1, RLP24, RMP1, RMS1, RMT2, RNH1,
RNH35, RNR1, ROT1, RPA135, RPA190, RPB11, RPB4, RPB7, RPB8, RPC10, RPC19, RPC31, RPC40, RPF2, RPG1A, RPL10, RPL10A, RPL11, RPL12, RPL13, RPL14, RPL15A, RPL16A, RPL17B, RPL18,
RPL19A, RPL2, RPL20B, RPL21A, RPL23A, RPL24A, RPL27A, RPL28, RPL29, RPL3, RPL30, RPL32, RPL35, RPL37B, RPL38, RPL39, RPL40B, RPL42, RPL43A, RPL4B, RPL5, RPL6, RPL7, RPL82, RPL8B,
RPL9B, RPN6, RPO26, RPP0, RPP1, RPP1A, RPP2A, RPP2B, RPS1, RPS10, RPS12, RPS13, RPS14B, RPS15, RPS16A, RPS17B, RPS18, RPS19A, RPS20, RPS21, RPS21B, RPS22A, RPS23A, RPS25B, RPS26A,
RPS27, RPS28B, RPS3, RPS30, RPS42, RPS4A, RPS5, RPS6A, RPS7A, RPS8A, RPS9B, RRP9, RRS1, RSN1, RSP5, RSR1, RTG3, RTS1, RTT101, RTT109, RVS162, RXT3, SAC1, SAC3, SAH1,
SAM4, SAM50, SAM51, SAP8, SAS10, SAS2, SCP1, SCW11, SDC1, SDH4, SEC1, SEC14, SEC15, SEC18, SEC21, SEC22, SEC23, SEC26, SEC27, SEC34, SEC4, SEC5, SEC61, SEC65, SEC7,
SEC72, SEN15, SEP7, SES1, SET2, SET3, SET6, SFT1, SHE3, SHM1, SIK1, SIM1, SIR2, SIT1, SIW14, SLA2, SLC1, SLD1, SLD5, SLP2, SMC2, SMC3, SMC5, SMD2, SNF2,
SNF5, SNG3, SNG4, SNL1, SNO1, SNP3, SNR6, SNT1, SNU114, SNZ1, SOH1, SPB4, SPC19, SPC2, SPC3, SPC34, SPC98, SPE1, SPE3, SPF1, SPO7, SPT10, SPT7, SRB8, SRP40,
SRR1, SRT1, SSA2, SSB1, SSC1, SSH1, SSN3, SSN6, SSN8, SSO2, SSP96, SSZ1, STE24, STE4, STI1, STR2, STT3, STT4, SUI1, SUI3, SUN41, SUP35, SVF1, SWD2, SWD3,
SWI1, SWI6, TAF14, TAF60, TBF1, TCC1, TCP1, TEA1, TEF2, TEF4, TEN1, TEP1, TFB3, TFC4, TFP1, TGL99, THR1, THR4, THS1, TIF, TIF3, TIF4631, TIF5, TIM10, TIM12,
TIM13, TIM21, TIM22, TIM23, TIM50, TIM54, TIM9, TIP20, TKL1, TLG2, TMA19, TOA2, TOM22, TOM40, TOM7, TOM70, TOS1, TPD3, TPO5, TRM12, TRP2, TRP3, TRS20, TRX1, TSC2,
TSR1, TUB1, TUB2, TUB4, TVP18, TYS1, UAP1, UBA2, UBC4, UBI3, UCF1, UGA33, UGP1, UME7, URA2, URA4, URA5, URA7, URK1, USO1, USO5, UTP13, UTP18, UTP20, UTP4,
UTP5, VAC8, VAM3, VAN1, VAS1, VCX1, VMA11, VMA13, VMA22, VMA4, VMA5, VMA7, VMA8, VPH1, VPH2, VPS11, VPS15, VPS16, VPS24, VPS35, VRG4, VTC3, WAR1, WBP1, WOR4,
WRS1, XKS1, YAH1, YBN5, YBP1, YCG1, YCK2, YDC1, YDJ1, YKE2, YKT6, YMC1, YOX1, YPS7, YPT72, YRB1, YSA1, YST1, YVC1, ZCF14, ZCF17, ZCF19, ZCF21, ZCF27, ZCF3,
ZCF39, ZCF6, ZFU2, ZPR1, ZUO1, ZWF1, tG(GCC)6
